# PCGF5–RING1B–UBE2D3 complex

Organism: Homo sapiens
Source: CORUM
Purification: x-ray crystallography
Reference: PMID 26151332

Subunits (3):
- RNF2 (ring finger protein 2): E3 ubiquitin-protein ligase RING2
- UBE2D3 (ubiquitin conjugating enzyme E2 D3): Ubiquitin-conjugating enzyme E2 D3
- BMI1 (BMI1 proto-oncogene, polycomb ring finger): Polycomb complex protein BMI-1

Synonyms: PCGF5–RING1B–UbcH5c complex
